superpathway of glycolysis, pyruvate dehydrogenase, TCA, and glyoxylate bypass

Organism: Escherichia coli K-12 MG1655
Source: EcoCyc 27.1

Reaction steps:
[glycolysis I (from glucose 6-phosphate)]
1. fructose 1,6-bisphosphate + H2O => β-D-fructofuranose 6-phosphate + phosphate (EC 3.1.3.11; F16BDEPHOS-RXN; location: periplasmic space (sensu Gram-negative Bacteria), cytosol)
   enzyme: fructose-1,6-bisphosphatase, encoded by glpX (b3925); cofactors: Mn2+; activated by phosphoenolpyruvate; inhibited by phosphate (competitive), Li+, ADP; Km fructose 1,6-bisphosphate 70 µM, fructose 1,6-bisphosphate 35 µM; kcat fructose 1,6-bisphosphate 5.7 /s; evidence: experimental, PMID 10986273, 19073594. Note: Substrate binding shows positive cooperativity, with a Hill coefficient of ~2.0 [PMID 19073594].  In contrast to [PMID 10986273], [PMID 19073594] saw no effect of AMP, ADP, PEP, and glycerol 3-phosphate on enzymatic activity.  The enzyme had low activity toward glucose 1,6-bisphosphate. Non-substrates included ribulose 1,5-bisphosphate, fructose 2,6-bisphosphate, and fructose 1-phosphate. Of several divalent ions tested, only Mn2+ served as cofactor. Activity was stimulated 20% by 20 mM KCl [PMID 19073594].
   enzyme: fructose-1,6-bisphosphatase, encoded by yggF (b2930); cofactors: Mn2+; activated by L-dithiothreitol; inhibited by potassium chloride, Li+, ATP, phosphate; Km fructose 1,6-bisphosphate 100 µM; kcat fructose 1,6-bisphosphate 2.5 /s; evidence: experimental, PMID 19073594. Note: Substrate binding shows positive cooperativity, with a Hill coefficient of ~2.0 [PMID 19073594].  The enzyme had low activity toward glucose 1,6-bisphosphate. Non-substrates included ribulose 1,5-bisphosphate, fructose 2,6-bisphosphate, and fructose 1-phosphate. Of several divalent ions tested, only Mn2+ served as cofactor [PMID 19073594].  Addition of 1 mM dithiothreitol increased the activity 40-50%, whereas 1 mM ATP reduced the activity by 40%. Addition of 1 mM AMP, ADP, PEP, and glycerol 3-phosphate had no significant effect on activity [PMID 19073594].
   enzyme: fructose 1,6-bisphosphatase, encoded by ybhA (b0766); cofactors: Mg2+; Km fructose 1,6-bisphosphate 2400 µM; kcat fructose 1,6-bisphosphate 5.3 /s; evidence: experimental, PMID 16990279, 16889420. Note: The phosphatase and phosphotransferase activities of YbhA toward different sugars and sugar phosphates were demonstrated using enzyme assays and metabolic profiling by capillary electrophoresis-mass spectrometry (CE-MS). Relative to its phosphatase activity, YbhA showed very low phosphotransferase activity as detected by CE-MS assay using glycerol as substrate and inorganic phosphate as donor. Other phosphate donors included the monophosphates AMP, ribose-5-phosphate, and glucose-6-phosphate, whereas nucleotide di- and triphosphates could not act as donor [PMID 16889420].
   enzyme: fructose-1,6-biphosphate phosphatase, encoded by phoA (b0383); evidence: experimental
   enzyme: fructose-1,6-bisphosphatase, encoded by fbp (b4232); cofactors: Mg2+; activated by citrate, sulfate, phosphoenolpyruvate; inhibited by AMP (noncompetitive), β-D-fructose 2,6-bisphosphate (competitive), β-D-glucose 6-phosphate, phosphoenolpyruvate; Km fructose 1,6-bisphosphate 5 µM, fructose 1,6-bisphosphate 15.4 µM; kcat fructose 1,6-bisphosphate 14.6 /s; evidence: experimental, PMID 6312898, 6324777, 11825604, 4302393. Note: The enzyme shows substrate inhibition by fructose1,6-bisphosphate at concentrations above 0.05mM [PMID 6312898].  Values for kinetic parameters were shown to vary with assay protocol [PMID 17314096].
   follows step 4
2. an [HPr protein]-Nπ-phospho-L-histidine [in] + D-glucopyranose [out] => D-glucopyranose 6-phosphate [in] + an [HPr]-L-histidine [in] (EC 2.7.1.199; TRANS-RXN-157; location: inner membrane (sensu Gram-negative Bacteria))
   enzyme: D-glucopyranose PTS permease, encoded by manX (b1817) + manY (b1818) + manZ (b1819); evidence: experimental, PMID 5545083, 1097393
   enzyme: glucose-specific PTS enzyme II, encoded by crr (b2417) + ptsG (b1101); evidence: experimental, PMID 8089109, 1097393
   enzyme: transport and phosphorylation of D-glucose, encoded by bglF (b3722); evidence: experimental, PMID 2199437
3. α-D-glucose 6-phosphate <=> β-D-fructofuranose 6-phosphate (EC 5.3.1.9; PGLUCISOM-RXN)
   enzyme: glucose-6-phosphate isomerase, encoded by pgi (b4025); inhibited by D-gluconate 6-phosphate, phosphoenolpyruvate (competitive); Km β-D-fructofuranose 6-phosphate 200 µM, β-D-fructofuranose 6-phosphate 78 µM, α-D-glucose 6-phosphate 1018 µM; evidence: experimental, PMID 5328748, 1097391, 368027, 17239859, 17307338, 7004378. Note: The equilibrium constant for the reaction is 0.30 [PMID 17239859].  The data from [PMID 7004378] are for E. coli K 10.  Early work suggested that low cellular pH inhibits the phosphoglucose isomerase reaction [PMID 14249126].
   enzyme: glucose-6-phosphate isomerase, encoded by kduI (b2843); evidence: experimental, PMID 32179131. Note: The equilibrium constant ([F6P]eq/[G6P]eq) is 0.32 [PMID 32179131].
4. β-D-fructofuranose 6-phosphate + ATP => H+ + ADP + fructose 1,6-bisphosphate (EC 2.7.1.11; 6PFRUCTPHOS-RXN)
   enzyme: 6-phosphofructokinase, encoded by pfkA (b3916); cofactors: Mg2+; activated by β-D-fructofuranose 6-phosphate, GDP (allosteric), ADP (allosteric); inhibited by phosphoenolpyruvate (allosteric); Km β-D-fructofuranose 6-phosphate 30 µM, ATP 60 µM; evidence: experimental, PMID 4344916, 4268865, 123852, 4229913, 149128, 1828369, 1832014, 122902, 70226. Note: Catalytic properties of phosphofructokinase were initially studied using the enzyme from E. coli B, e.g. by [PMID 14275132].  The enzyme is able to catalyze the reverse reaction, synthesis of ATP, in vitro, but not in vivo [PMID 149128, 1304907].
   enzyme: 6-phosphofructokinase, encoded by pfkB (b1723); cofactors: Mg2+; activated by PTSH-MONOMER (allosteric); inhibited by GTP, ATP (allosteric), K+, citrate, fructose 1,6-bisphosphate (competitive), phosphoenolpyruvate, phosphate; Km β-D-fructofuranose 6-phosphate 13 µM, ATP 20 µM, fructose 1,6-bisphosphate 140 µM; evidence: experimental, PMID 149128, 70226, 4268865, 18501195, 20887711, 21147773, 23823238, 28634232, 29307493. Note: The reverse reaction proceeds at ~1% of the rate of the forward reaction and is sensitive to inhibition by ATP [PMID 149128]. A graphical method has been developed for direct determination of the inhibition constants and the reaction rate constant of substrate inhibition. The method is applicable to both complete and partial types of substrate inhibition and was validated using ATP inhibition of E. coli Pfk-2 [PMID 26120509].  Mn2+ can substitute for Mg2+ as the divalent metal cofactor [PMID 20887711].  In the presence of unphosphorylated HPr, the Khalf for fructose-6-phosphate is decreased from 0.49 to 0.08 [PMID 28634232].
   follows step 1
5. fructose 1,6-bisphosphate <=> glycerone phosphate + D-glyceraldehyde 3-phosphate (EC 4.1.2.13; F16ALDOLASE-RXN)
   enzyme: fructose-bisphosphate aldolase, encoded by fbaB (b2097); activated by citrate, 2-oxoglutarate, sn-glycerol 3-phosphate, phosphoenolpyruvate; inhibited by borohydride (irreversible), borohydride, glycerone phosphate; Km fructose 1,6-bisphosphate 20 µM; kcat fructose 1,6-bisphosphate 0.216667 /s; evidence: experimental, PMID 9531482. Note: Reduction by borohydride in the presence of fructose 1,6-bisphosphate or dihydroxyacetone phosphate irreversibly inhibits the enzyme. EDTA is not a inhibitor. Activation by several compounds tested was strongly pH-dependent. Fructose 1-phosphate is slowly cleaved and is not affected by activator compounds [PMID 348198].  The enzymes described in [PMID 4198624, 348198] refer to E. coli Crookes' strain.
   enzyme: fructose bisphosphate aldolase, encoded by fbaA (b2925); cofactors: Zn2+; activated by K+, ammonium; inhibited by Ni2+, EDTA; Km fructose 1,6-bisphosphate 240 µM; kcat fructose 1,6-bisphosphate 10.3333 /s; evidence: experimental, PMID 6996735, 8436219, 7872790, 8771208. Note: The enzymes described in [PMID 4198624, 417719] were purified from E. coli Crookes' strain.   Activation of the E. coli enzyme by NH4+ or K+ was cited in [PMID 8836102] as a personal communication.
6. glycerone phosphate <=> D-glyceraldehyde 3-phosphate (EC 5.3.1.1; TRIOSEPISOMERIZATION-RXN)
   enzyme: triose-phosphate isomerase, encoded by tpiA (b3919); inhibited by 2-phosphoglycolate (competitive); Km D-glyceraldehyde 3-phosphate 1030 µM; kcat D-glyceraldehyde 3-phosphate 8700 /s, D-glyceraldehyde 3-phosphate 9000 /s; evidence: experimental, PMID 8309937, 25068617, 9442062. Note: S-phenyl-p-toluenethiosulfonate and methyl metanethiosulfonate are not inhibitors of the E. coli enzyme [PMID 8898895].
7. D-glyceraldehyde 3-phosphate + phosphate + NAD+ <=> H+ + 1,3-bisphospho-D-glycerate + NADH (EC 1.2.1.12; GAPOXNPHOSPHN-RXN)
   enzyme: glyceraldehyde-3-phosphate dehydrogenase, encoded by gapA (b1779); activated by arsenate; inhibited by iodoacetate; Km D-glyceraldehyde 3-phosphate 890 µM, NAD+ 45 µM, phosphate 530 µM; evidence: experimental, PMID 10190977. Note: The pH optimum was 8.8 in sodium pyrophosphate buffer, and 8.0 in Tris-chloride or triethanolamine-chloride buffer [PMID 4326214]. The enzyme shows esterase activity with p-nitrophenyl acetate as substrate. The esterase activity is inhibited by AMP, ADP and ATP [PMID 4326214].  The enzyme is inhibited by various dihydropyrazine derivatives and the inhibition can be reversed by several sulfhydryl compounds [PMID 20190396].
   follows step 5
8. 1,3-bisphospho-D-glycerate + ADP <=> 3-phospho-D-glycerate + ATP (EC 2.7.2.3; PHOSGLYPHOS-RXN)
   enzyme: phosphoglycerate kinase, encoded by pgk (b2926); cofactors: Mg2+; activated by 3-phospho-D-glycerate, ATP; evidence: experimental, PMID 4932978, 367367. Note: MgATP is the phosphate donor in for 3-phospho-D-glycerate [PMID 367367].
9. 3-phospho-D-glycerate <=> 2-phospho-D-glycerate (EC 5.4.2.11; RXN-15513)
   enzyme: phosphoglycerate mutase, encoded by gpmA (b0755); cofactors: 2,3-diphospho-D-glycerate; inhibited by vanadate, K+, phosphate; Km 2-phospho-D-glycerate 190 µM, 3-phospho-D-glycerate 200 µM; kcat 3-phospho-D-glycerate 330 /s, 2-phospho-D-glycerate 220 /s; evidence: experimental, PMID 10437801, 21187861, 4932978, 22978366. Note: The kcat and Km values in the forward and reverse directions have been measured [PMID 10437801].
10. 3-phospho-D-glycerate <=> 2-phospho-D-glycerate (EC 5.4.2.12; 3PGAREARR-RXN)
   enzyme: 2,3-bisphosphoglycerate-independent phosphoglycerate mutase, encoded by gpmM (b3612); cofactors: Mn2+; Km 2-phospho-D-glycerate 97 µM, 3-phospho-D-glycerate 210 µM; evidence: experimental, PMID 4932978, 10437801, 21187861. Note: The kcat and Km values in the forward and reverse directions have been measured [PMID 10437801].
   follows step 8
11. 2-phospho-D-glycerate <=> phosphoenolpyruvate + H2O (EC 4.2.1.11; 2PGADEHYDRAT-RXN)
   enzyme: enolase, encoded by eno (b2779); cofactors: Mg2+; inhibited by fluoride; Km 2-phospho-D-glycerate 100 µM; evidence: experimental, PMID 11676541. Note: The data from [PMID 4942326] are for the E. coli B enzyme. Fluoride inhibition occurs in the presence of phosphate. EDTA caused an irreversible loss of enolase activity, suggesting destabilization of the enzyme in the absence of Mg2+ [PMID 4942326].
   follows step 9
12. H2O + pyruvate + ATP <=> 2 H+ + phosphate + phosphoenolpyruvate + AMP (EC 2.7.9.2; PEPSYNTH-RXN)
   enzyme: phosphoenolpyruvate synthetase, encoded by ppsA (b1702); cofactors: Mg2+; inhibited by p-hydroxymercuribenzoate, phosphoenolpyruvate, oxalate, 2-oxoglutarate, ADP, fluoride, AMP, oxaloacetate; Km phosphate 10400 µM, pyruvate 83 µM, ATP 28 µM; evidence: experimental, PMID 5322808, 4383555, 4383554, 2986676, 4572512, 4572511, 4319237, 4860971. Note: Only the enzyme from E. coli B has been biochemically characterized [PMID 2986676, 5322808, 4383554, 4572511, 4572512, 4319237, 4319238, 16880, 4293109, 4860971]. The sequences of the E. coli B and K-12 enzymes are 99% identical.  The pH optimum in vitro is 8.4 in the PEP forming direction. At pH 6.8 pyruvate is formed [PMID 4293109]. The enzyme utilized 3-fluoropyruvate, but at a much slower rate.
   follows step 13
13. H+ + ADP + phosphoenolpyruvate => pyruvate + ATP (EC 2.7.1.40; PEPDEPHOS-RXN)
   enzyme: pyruvate kinase, encoded by pykA (b1854); cofactors: K+, Mg2+; activated by D-ribose 5-phosphate, AMP (allosteric), D-glucose 6-phosphate; inhibited by phosphate (noncompetitive); Km ADP 170 µM, phosphoenolpyruvate 100 µM; evidence: experimental, PMID 4890755, 122902, 193572. Note: The data from [PMID 173700] are for E. coli B.
   enzyme: pyruvate kinase, encoded by pykF (b1676); cofactors: K+, Mg2+; activated by PTSH-MONOMER (allosteric), Ca2+, fructose 1,6-bisphosphate (allosteric); inhibited by ATP, succinyl-CoA, GTP, Ca2+; evidence: experimental, PMID 4588693, 10751408. Note: The enzyme requires both divalent (Mg2+, Mn2+) and monovalent (K+) cations. The 5'-diphosphates of guanosine, inosine, uridine and cytidine can also serve as phospho acceptors [PMID 2379684, 4588693].
   follows step 11
14. pyruvate + coenzyme A + NAD+ => acetyl-CoA + CO2 + NADH (EC 1.2.1.104; PYRUVDEH-RXN)
   enzyme: pyruvate dehydrogenase, encoded by lpd (b0116) + aceF (b0115) + aceE (b0114); cofactors: (R)-lipoate, thiamine diphosphate, FAD, Mg2+; inhibited by fluoropyruvate (competitive), glyoxylate (competitive), thiamine thiothiazolone diphosphate, NADH, tetrahydrothiamine diphosphate, pyruvate, 2-oxobutanoate (competitive), hydroxypyruvate (competitive), 3-bromopyruvate (competitive), tellurite, NAD+; evidence: experimental, PMID 1445221
[glyoxylate cycle]
15. cis-aconitate + H2O <=> D-threo-isocitrate (EC 4.2.1.3; ACONITATEHYDR-RXN)
   enzyme: D-threo-isocitrate hydro-lyase, encoded by acnB (b0118); cofactors: [4Fe-4S] iron-sulfur cluster; Km D-threo-isocitrate 51 µM, cis-aconitate 16 µM; evidence: experimental, PMID 10585860, 19116142, 8932712. Note: The enzyme shows weak negative cooperativity for isomerization of isocitrate, with a Hill coefficient of 0.727 [PMID 19116142].
   enzyme: D-threo-isocitrate hydro-lyase (cis-aconitate-forming), encoded by acnA (b1276); cofactors: [4Fe-4S] iron-sulfur cluster; Km D-threo-isocitrate 14 µM, cis-aconitate 58 µM; evidence: experimental, PMID 7588761, 10585860, 19116142. Note: The enzyme shows negative cooperativity for isomerization of isocitrate, with a Hill coefficient of 0.718 [PMID 19116142].
   follows step 20
16. D-threo-isocitrate <=> glyoxylate + succinate (EC 4.1.3.1; ISOCIT-CLEAV-RXN)
   enzyme: isocitrate lyase, encoded by aceA (b4015); cofactors: Mg2+; inhibited by 3-nitropropanoate, 2-hydroxymalonate, Hg2+, 5,5'-dithio-bis-2-nitrobenzoate, 2-oxoglutarate, Ca2+, phosphoenolpyruvate (uncompetitive), iodoacetate, chloride, glycolate, itaconate (uncompetitive), 3-phospho-D-glycerate (competitive), oxalate (competitive), methylmalonate, allicin, cis-aconitate, succinate (uncompetitive), malonate (competitive), phosphoenolpyruvate (competitive), phosphoenolpyruvate; Km D-threo-isocitrate 63 µM, glyoxylate 130 µM, succinate 590 µM; evidence: experimental, PMID 15470117. Note: The kinetic parameters from [PMID 3281659] were determined at pH 7.3. Mn2+ can serve as an alternative cofactor for Mg2+ [PMID 3291954]. Phosphoenolpyruvate inhibited uncompetitively with respect to isocitrate, which may be physiologically relevant [PMID 17142397].
17. acetyl-CoA + H2O + glyoxylate => H+ + (S)-malate + coenzyme A (EC 2.3.3.9; MALSYN-RXN)
   enzyme: malate synthase A, encoded by aceB (b4014); cofactors: Mg2+; inhibited by pyruvate (competitive), oxalate (competitive); Km acetyl-CoA 22 µM, glyoxylate 55 µM; evidence: experimental, PMID 18714089, 2826399
   enzyme: malate synthase G, encoded by glcB (b2976); cofactors: Mg2+; inhibited by oxalate (competitive), glycolate (competitive), pyruvate; Km glyoxylate 21 µM, acetyl-CoA 9 µM; kcat glyoxylate 48.1 /s; evidence: experimental, PMID 4591144, 7925370, 12930982. Note: The Kd for glyoxylate is 600 µM [PMID 12662935].
18. (S)-malate + NAD+ <=> H+ + oxaloacetate + NADH (EC 1.1.1.37; MALATE-DEH-RXN)
   enzyme: malate dehydrogenase, encoded by mdh (b3236); Km (S)-malate 2600 µM, NAD+ 260 µM, NADH 61 µM, oxaloacetate 40 µM, oxaloacetate 49 µM, oxaloacetate 56 µM; kcat oxaloacetate 931 /s; evidence: experimental, PMID 2993232, 7647229
19. oxaloacetate + acetyl-CoA + H2O => H+ + citrate + coenzyme A (EC 2.3.3.3, 2.3.3.16, 2.3.3.1; CITSYN-RXN)
   enzyme: citrate synthase, encoded by gltA (b0720); activated by K+, ADP-D-ribose, acetyl-CoA (allosteric); inhibited by 2-oxoglutarate (allosteric), propanoyl-CoA, carboxymethyl-CoA, adenosine 3'-monophosphate (competitive), palmitoyl-CoA, NADH (allosteric), oxaloacetate (allosteric), 2-oxoglutarate (competitive), NAD+ (allosteric), ATP (competitive); Km acetyl-CoA 120 µM, oxaloacetate 26 µM, oxaloacetate 21 µM, acetyl-CoA 110 µM; kcat oxaloacetate 81 /s; evidence: experimental, PMID 3889909, 4382043, 16742424, 4291928, 11947025, 4359019, 1091285, 2277, 6339275, 6355385, 222408, 3276685, 3137924. Note: Purification of the enzyme from an unidentified E. coli strain [PMID 4900996] or E. coli B [PMID 4861588, 4867623, 4323232] has been reported.  Inhibition by NADH is pH-dependent [PMID 16742424, 4291928]; inhibition by NADH can be overcome by AMP [PMID 4291928] or K+ [PMID 222408]. Inhibition by NADH is competitive with the substrate acetyl-CoA [PMID 4359019].  Inhibition by 3'-AMP is competitive with acetyl-CoA [PMID 2277].
20. citrate <=> cis-aconitate + H2O (EC 4.2.1.3; ACONITATEDEHYDR-RXN)
   enzyme: citrate hydro-lyase, encoded by acnB (b0118); cofactors: [4Fe-4S] iron-sulfur cluster; Km cis-aconitate 16 µM, citrate 11000 µM; evidence: experimental, PMID 10585860, 19116142, 8932712. Note: The enzyme shows weak positive cooperativity for isomerization of citrate, with a Hill coefficient of 1.229 [PMID 19116142].
   enzyme: citrate hydro-lyase (cis-aconitate-forming), encoded by acnA (b1276); cofactors: [4Fe-4S] iron-sulfur cluster; Km cis-aconitate 58 µM, citrate 1160 µM; evidence: experimental, PMID 7588761, 10585860, 19116142
[TCA cycle I (prokaryotic)]
21. D-threo-isocitrate + NADP+ <=> NADPH + 2-oxoglutarate + CO2 (EC 1.1.1.42; ISOCITDEH-RXN)
   enzyme: isocitrate dehydrogenase, encoded by icd (b1136); cofactors: Mn2+; inhibited by phenylglyoxal, phosphoenolpyruvate (allosteric), oxaloacetate (competitive), glyoxylate (competitive), 3-oxalomalate (competitive); evidence: experimental, PMID 6329757
   follows step 15
22. 2-oxoglutarate + coenzyme A + NAD+ => succinyl-CoA + CO2 + NADH (EC 1.2.1.105; 2OXOGLUTARATEDEH-RXN)
   enzyme: 2-oxoglutarate dehydrogenase, encoded by lpd (b0116) + sucB (b0727) + sucA (b0726); cofactors: (R)-lipoate, thiamine diphosphate, FAD, Mg2+; evidence: experimental, PMID 4588679. Note: The [PMID 6380583] data are for E. coli B.
23. succinyl-CoA + ADP + phosphate <=> succinate + coenzyme A + ATP (EC 6.2.1.5; SUCCCOASYN-RXN)
   enzyme: succinyl-CoA synthetase, encoded by sucC (b0728) + sucD (b0729); cofactors: Mg2+; activated by ADP; Km ATP 14.5 µM, ATP 70 µM, coenzyme A 4000 µM, succinate 250 µM, (R)-malate 3635 µM, (S)-malate 2558 µM, itaconate 475 µM, succinate 141 µM, coenzyme A 58 µM, ATP 55 µM, GTP 394 µM; kcat succinate 44.73 /s, (R)-malate 1.2 /s, (S)-malate 1.8 /s, itaconate 1.5 /s, succinate 14.3 /s, ATP 19.6 /s, GTP 24.5167 /s; evidence: experimental, PMID 1939128, 8631677, 9344470, 9917403, 10353839, 24141127. Note: Initial studies of the enzyme were done in unidentified strains [PMID 5332854, 5340297] and E. coli (Crookes strain), e.g. [PMID 4863737, 4885687, 1095571, 4878702, 4565676, 1104606, 4240087, 788782, 321448, 353044, 387761, 6997289, 6803832, 6756468, 6354251, 6352264, 6362660, 6358215, 6365903, 6378911, 6995430, 3311148, 3276684, 189692].  Low concentrations of ADP stimulate the rate of phosphoenzyme formation [PMID 8631677, 9344470]. An unidentified effector protein inhibits the enzyme; the inhibition is relieved by GDP [PMID 9344470].  The enzyme can utilize some alternative substrates with low efficiency [PMID 24141127].
24. an ubiquinone + succinate [in] => an ubiquinol + fumarate [in] (EC 1.3.5.1; SUCCINATE-DEHYDROGENASE-UBIQUINONE-RXN; location: inner membrane (sensu Gram-negative Bacteria))
   enzyme: succinate:quinone oxidoreductase, encoded by sdhA (b0723) + sdhB (b0724) + sdhC (b0721) + sdhD (b0722); cofactors: heme b, [2Fe-2S] iron-sulfur cluster, [3Fe-4S] iron-sulfur cluster, [4Fe-4S] iron-sulfur cluster, FAD; inhibited by menaquinone-1 (competitive), malonate (competitive), a 2-alkyl-dinitrophenol derivative (competitive), carboxin, pentachlorophenol (competitive); evidence: experimental, PMID 6799760, 2644269, 14109218
25. fumarate + H2O <=> (S)-malate (EC 4.2.1.2; FUMHYDR-RXN)
   enzyme: fumarase, encoded by fumE (b2929), fumD (b1675); evidence: experimental, PMID 27941785
   enzyme: fumarase C, encoded by fumC (b1611); inhibited by tungstate (competitive), citrate (competitive); Km fumarate 207 µM, (S)-malate 857 µM, (S)-malate 570 µM, fumarate 150 µM, fumarate 390 µM, (S)-malate 2940 µM; kcat (S)-malate 595.2 /s, (S)-malate 200 /s, fumarate 280 /s, fumarate 1149 /s; evidence: experimental, PMID 3282546, 8496960, 8909293, 14990798, 31514245, 12021453. Note: Purification to homogeneity of fumarase C was first reported from E. coli W [PMID 3291870, 1917897].
   enzyme: fumarase B, encoded by fumB (b4122); inhibited by superoxide; Km (S)-malate 300 µM, fumarate 320 µM; evidence: experimental, PMID 3282546, 8226748, 11849539, 23405168. Note: Purification of fumarase B from E. coli W has been described [PMID 3291870].  The midpoint potential of FumB at pH 8 is -283 mV [PMID 23405168].
   enzyme: fumarase A, encoded by fumA (b1612); cofactors: [4Fe-4S] iron-sulfur cluster; inhibited by Ag+, 2-hydroxy-3-nitropropionate, superoxide, Cd2+, Zn2+, Hg2+; Km fumarate 600 µM, (S)-malate 700 µM; kcat (S)-malate 3100 /s; evidence: experimental, PMID 3282546, 1329945, 8422384, 8226748, 8203917, 23405168. Note: Purification to homogeneity of fumarase A was first reported from E. coli W [PMID 1917897, 3291870].  Inhibition of fumarase A activity by Ag+, Hg2+, Cd2+, and Zn2+ is due to damage to the 4Fe-4S cluster [PMID 22344668].  The midpoint potential of FumA at pH 8 is -300 mV [PMID 23405168].
26. an electron-transfer-related quinone + (S)-malate [in] <=> an electron-transfer-related quinol + oxaloacetate [in] (EC 1.1.5.4; MALATE-DEHYDROGENASE-ACCEPTOR-RXN; location: inner membrane (sensu Gram-negative Bacteria))
   enzyme: malate:quinone oxidoreductase, encoded by mqo (b2210); cofactors: FAD; activated by asolectin, an L-1-phosphatidyl-glycerol, a cardiolipin, an L-1-phosphatidylglycerol-phosphate; inhibited by NAD+ (competitive), ADP (competitive), ATP (competitive), AMP (competitive); evidence: experimental, PMID 11092847, 368072. Note: Highest enzyme activity was detected with ubiquinone 1 as the electron acceptor [PMID 11092847]. Experiments determining activation and inhibition of the enzyme were conducted using ferricyanide as the artificial electron acceptor [PMID 368072].

Genes (56): glpX, yggF, ybhA, phoA, fbp, manX, manY, manZ, crr, ptsG, bglF, pgi, kduI, pfkA, pfkB, fbaB, fbaA, tpiA, gapA, pgk, gpmA, gpmM, eno, ppsA, pykA, pykF, lpd, aceF, aceE, acnB, acnA, aceA, aceB, glcB, mdh, gltA, icd, sucB, sucA, sucC, sucD, sdhA, sdhB, sdhC, sdhD, fumE, fumC, fumB, fumD, fumA, mqo, maeA, yigL, yidA, hxpA, ybiV

Identifier: GLYCOLYSIS-TCA-GLYOX-BYPASS
Pathway class: Generation of Precursor Metabolites and Energy
Sub-pathways: superpathway of glyoxylate bypass and TCA; glycolysis I (from glucose 6-phosphate)
